Organism: Bacteroides fragilis (strain ATCC 25285 / DSM 2151 / CCUG 4856 / JCM 11019 / LMG 10263 / NCTC 9343 / Onslow / VPI 2553 / EN-2)

Sub-pathway: AMP from ADP
Step 1 of 1: Adenylate kinase, gene adk (BF1032), UniProt Q5LGH0, EC 2.7.4.3
  AMP + ATP = 2 ADP [RHEA:12973]
  Location: Cytoplasm
  Function: Catalyzes the reversible transfer of the terminal phosphate group between ATP and AMP. Plays an important role in cellular energy homeostasis and in adenine nucleotide metabolism.
  Evidence for the pathway: by sequence model

Sub-pathway: AMP from adenine
Step 1 of 1: Adenine phosphoribosyltransferase, gene apt (BF0112), UniProt Q5LIY6, EC 2.4.2.7
  AMP + diphosphate = 5-phospho-alpha-D-ribose 1-diphosphate + adenine [RHEA:16609]
  Location: Cytoplasm
  Evidence for the pathway: by sequence model

Pathway: AMP biosynthesis via salvage pathway (purine metabolism) in Bacteroides fragilis (strain ATCC 25285 / DSM 2151 / CCUG 4856 / JCM 11019 / LMG 10263 / NCTC 9343 / Onslow / VPI 2553 / EN-2).
